FYVE and coiled-coil domain-containing protein 1
KEGG ortholog K21954
Symbol: FYCO1

Pathways:
Salmonella infection (map05132)

Diseases:
Cataract (H01202)

Functional classification:
KEGG Orthology (KO) > Brite Hierarchies > Protein families: genetic information processing > Membrane trafficking
Membrane trafficking > Endosome - Lysosome transport > Rab GTPases and associated proteins > Rab associated proteins

Genes in model organisms:
Homo sapiens (human): FYCO1
Mus musculus (house mouse): Fyco1
Rattus norvegicus (rat): Fyco1
Danio rerio (zebrafish): fyco1b, fyco1a

References:
Pankiv S et al. FYCO1 is a Rab7 effector that binds to LC3 and PI3P to mediate microtubule plus end-directed vesicle transport. J Cell Biol 188:253-69 (2010) doi:10.1083/jcb.200907015
